Heme O biosynthesis in Mycobacterium ulcerans (strain Agy99)

Class: Porphyrin-containing compound metabolism

Sub-pathway: heme O from protoheme
Step 1 of 1: Protoheme IX farnesyltransferase, gene ctaB (MUL_1845), UniProt A0PPP7, EC 2.5.1.141
  heme b + (2E,6E)-farnesyl diphosphate + H2O = Fe(II)-heme o + diphosphate [RHEA:28070]
  Location: Cell membrane; Multi-pass membrane protein
  Function: Converts heme B (protoheme IX) to heme O by substitution of the vinyl group on carbon 2 of heme B porphyrin ring with a hydroxyethyl farnesyl side group.
  Evidence for the pathway: by sequence model
